Riboflavin biosynthesis in Beijerinckia indica subsp. indica (strain ATCC 9039 / DSM 1715 / NCIMB 8712)

Class: Cofactor biosynthesis

Sub-pathway: riboflavin from 2-hydroxy-3-oxobutyl phosphate and 5-amino-6-(D-ribitylamino)uracil
Step 1 of 2: 6,7-dimethyl-8-ribityllumazine synthase, gene ribH (Bind_0206), UniProt B2ICH3, EC 2.5.1.78
  (2S)-2-hydroxy-3-oxobutyl phosphate + 5-amino-6-(D-ribitylamino)uracil = 6,7-dimethyl-8-(1-D-ribityl)lumazine + phosphate + 2 H2O + H(+) [RHEA:26152]
  Function: Catalyzes the formation of 6,7-dimethyl-8-ribityllumazine by condensation of 5-amino-6-(D-ribitylamino)uracil with 3,4-dihydroxy-2-butanone 4-phosphate. This is the penultimate step in the biosynthesis of riboflavin.
  Evidence for the pathway: by sequence model
